MNXR186167: reaction in the MetaNetX namespace

Reaction: diphosphate + AMP = octadecanoate + ATP + ACP
Not balanced or not checked.

The same reaction in each source database:
- ModelSEED rxn45209: ATP + ocdca + ACP = PPi + AMP
